Pathway figure: Metabolism and Fitness of Urinary Tract Pathogens
Paper: Metabolism and Fitness of Urinary Tract Pathogens. Christopher J. Alteri, et al. Microbiol Spectr. ;3(3):10.1128/microbiolspec.MBP-0016-2015. PMC4510461, F3
Possible Homo sapiens genes, matched automatically to the figure's text: UBR5, SDHB, FXN

Caption: Carbon sources or biochemical intermediates shared between pathways are indicated in capital letters or abbreviated: G6P, glucose-6-phosphate; F6P, fructose-6-phosphate; G3P, glyceraldehyde-3-phosphate; 6PGN, 6-phosphogluconate. Reactions are denoted with arrows. Specific reactions (red arrows) were targeted by deletion or insertion in E. coli CFT073. In glycolysis: pgi, glucose-6-phosphate isomerase; pfkA, 6-phosphofructokinase transferase; tpiA, triosephosphate isomerase; pykA, pyruvate kinase; in pentose phosphate pathway: gnd, 6-phosphogluconate dehydrogenase; talB, transaldolase; in Entner-Duodoroff pathway: edd, 6-phosphogluconate dehydratase; in gluconeogenesis: pckA, phosphoenolpyruvate carboxykinase; and in the TCA cycle: sdhB, succinate dehydrogenase; fumC, fumarate hydratase; frdA, fumarate reductase. (From, Alteri, Christopher J., Stephanie Himpsl, and Harry L.T. Mobley. 2015. Preferential Use of Central Metabolism in vivo Reveals a Nutritional Basis for Polymicrobial Infection. PLoS Pathogens 11:e1004601.)
